# hypothetical protein (PA5137)

Organism: Pseudomonas aeruginosa PAO1
Location: Unknown
General function: transport
Specific function: transporter activity